Chorismate biosynthesis in Prochlorococcus marinus (strain NATL2A)

Class: Metabolic intermediate biosynthesis

Sub-pathway: chorismate from D-erythrose 4-phosphate and phosphoenolpyruvate
Step 2 of 7: 3-dehydroquinate synthase, gene aroB (PMN2A_0116), UniProt Q46LM0, EC 4.2.3.4
  7-phospho-2-dehydro-3-deoxy-D-arabino-heptonate = 3-dehydroquinate + phosphate [RHEA:21968]
  Cofactors: Co(2+), Zn(2+), NAD(+)
  Location: Cytoplasm
  Function: Catalyzes the conversion of 3-deoxy-D-arabino-heptulosonate 7-phosphate (DAHP) to dehydroquinate (DHQ).
  Evidence for the pathway: by sequence model
Step 3 of 7: 3-dehydroquinate dehydratase, gene aroQ (PMN2A_1721), UniProt Q46H25, EC 4.2.1.10
  3-dehydroquinate = 3-dehydroshikimate + H2O [RHEA:21096]
  Function: Catalyzes a trans-dehydration via an enolate intermediate.
  Evidence for the pathway: by sequence model
Step 5 of 7: Shikimate kinase, gene aroK (PMN2A_1476), UniProt Q46HR4, EC 2.7.1.71
  shikimate + ATP = 3-phosphoshikimate + ADP + H(+) [RHEA:13121]
  Cofactors: Mg(2+)
  Location: Cytoplasm
  Function: Catalyzes the specific phosphorylation of the 3-hydroxyl group of shikimic acid using ATP as a cosubstrate.
  Evidence for the pathway: by sequence model
Step 6 of 7: 3-phosphoshikimate 1-carboxyvinyltransferase, gene aroA (PMN2A_0049), UniProt Q46LT7, EC 2.5.1.19
  3-phosphoshikimate + phosphoenolpyruvate => 5-O-(1-carboxyvinyl)-3-phosphoshikimate + phosphate [RHEA:21256]
  Location: Cytoplasm
  Function: Catalyzes the transfer of the enolpyruvyl moiety of phosphoenolpyruvate (PEP) to the 5-hydroxyl of shikimate-3-phosphate (S3P) to produce enolpyruvyl shikimate-3-phosphate and inorganic phosphate.
  Evidence for the pathway: by sequence model
Step 7 of 7: Chorismate synthase, gene aroC (PMN2A_1593), UniProt Q46HE7, EC 4.2.3.5
  5-O-(1-carboxyvinyl)-3-phosphoshikimate = chorismate + phosphate [RHEA:21020]
  Cofactors: FMNH2
  Function: Catalyzes the anti-1,4-elimination of the C-3 phosphate and the C-6 proR hydrogen from 5-enolpyruvylshikimate-3-phosphate (EPSP) to yield chorismate, which is the branch point compound that serves as the starting substrate for the three terminal pathways of aromatic amino acid biosynthesis. This reaction introduces a second double bond into the aromatic ring system.
  Evidence for the pathway: by sequence model
